Carbohydrate degradation in Buchnera aphidicola subsp. Acyrthosiphon pisum (strain APS) (Acyrthosiphon pisum symbiotic bacterium)

Class: Carbohydrate degradation

Member: Ribulose-phosphate 3-epimerase, gene rpe (BU537), UniProt P57603, EC 5.1.3.1
  D-ribulose 5-phosphate = D-xylulose 5-phosphate [RHEA:13677]
  Cofactors: a divalent metal cation
  Evidence for the pathway: by sequence model
